Candidate Homo sapiens genes, from OCR of the figure and alias matching: LDLR, LPL, APOE

Caption: The exogenous pathway is a process for delivering triglycerides to peripheral tissues using chylomicrons and VLDLs. Chylomicron particles, consisting of APOB-48 and various other proteins, are formed by enterocytes, released into the lymph, and eventually enter the bloodstream. In peripheral tissues, chylomicron triglycerides are broken down, and the remnants are taken up by the liver, while APOA and APOC return to HDL. In the endogenous pathway, the liver produces triglycerides carried to peripheral tissues by VLDL. These VLDL particles initially contain APOB100 and acquire additional proteins and cholesteryl esters from HDL. In peripheral tissues, VLDL triglycerides are partially broken down into VLDL remnants, which are either absorbed by the liver or converted into LDL
Paper: The Role of Apolipoproteins in the Commonest Cancers: A Review. Nour M. Darwish, et al. Cancers (Basel). 2023 Dec;15(23). PMC10705282, F2
Pathway figure: Exogenous pathway is a process for delivering triglycerides to peripheral tissues using chylomicrons and VLDLs
